Category: ILC1
Organism: Homo sapiens
Source: CellTypist, cell subtype

Members (8):
1. CD3D, CXCR3, FOXH1, IGHV7-4-1, IKZF3, TRAV24, TRBV11-1, XCR1